The Domain of Unknown Function 3339 (DUF3339) Family (TC 9.A.61)

Transporter Classification Database family. Class 9: Incompletely Characterized Transport Systems; subclass 9.A: Recognized transporters of unknown biochemical mechanism. 6 transport systems.

9.A.61.1.1  DUF3339 protein of 69 aas and 2 TMSs.
  Example: DUF3339 protein of Arabidopsis thaliana (Mouse-ear cress)
  Protein: AT5G63500 (Q9FMV2) - At5g63500 - Arabidopsis thaliana (Mouse-ear cress) - 2 TMS

9.A.61.1.2  Uncharacterized protein of 142 aas and 4 TMSs.
  Example: UP of Arabidopsis thaliana (Mouse-ear cress)
  Protein: AT3G27030 (F4JEW3) - Uncharacterized protein - Arabidopsis thaliana (Mouse-ear cress) - 4 TMS

9.A.61.1.3  Uncharacterized protein of 68 aas and 2 TMSs
  Example: UP of Prunus persica (Peach) (Amygdalus persica)
  Protein: M5X8J0 - Uncharacterized protein - Prunus persica (Peach) - 2 TMS

9.A.61.3.1  Peroxidase of 368 aas and 2 C-terminal TMSs
  Example: Peroxidase of Brassica rapa (Chinese cabbage) (Brassica pekinensis)
  Protein: M4E3U6 - Peroxidase - Brassica rapa subsp. pekinensis (Chinese cabbage) - 2 TMS - Secreted

9.A.61.3.2  BST4 pyrenoid protein in algae of 319 aas with one N-terminal TMS + three more moderately hydrophobic peaks, all about equidistant from each other. Bestrophin-like protein 4 is involved in photosynthetic acclimation to light fluctuations in Chlamydomonas (Adler et al. 2024). It plays a role in the concentration of CO2 in the pyrenoid of Chlamydomonas reinhardtii (Adler et al. 2023). It may be an is an ion channel involved in lumenal pH regulation, possibly by mediating bicarbonate transport across the pyrenoid tubules.
  Example: BST4 of Chlamydomonas reinhardtii
  Substrates: hydron, carbon dioxide
  Protein: CBC70312.1 - unnamed protein product - Chlamydomonas

9.A.61.4.1  Uncharacterized protein of 130 aas and 4 TMSs.
  Example: UP of Ostreococcus tauri virus RT-2011
  Protein: H8ZJB9 - Putative uncharacterized protein - Ostreococcus tauri virus RT-2011 - 4 TMS